Reaction catalysed:
- an acyl-CoA + acetate = a carboxylate + acetyl-CoA
Rhea reactions: an acyl-CoA + acetate = a carboxylate + acetyl-CoA (RHEA:13381)
Pathways recorded on its proteins:
- Lipid metabolism; short-chain fatty acid metabolism (4)

Swiss-Prot proteins (6 in 3 organisms):
- Escherichia coli (strain K12): atoA (P76459), atoD (P76458), ydiF (P37766)
- Escherichia coli O157:H7: ydiF (Q8X5X6)
- Haemophilus influenzae (strain ATCC 51907 / DSM 11121 / KW20 / Rd): atoA (P44874), atoD (P44875)

This is EC 2.8.3.8, acetate CoA-transferase.
Class: Transferases (EC 2.-.-.-) > Transferring sulfur-containing groups (EC 2.8.-.-) > CoA-transferases (EC 2.8.3.-)
Comments:
- The enzyme belongs to family I of CoA-transferases, which operate with a ping-pong kinetic mechanism.
- The reaction takes place in two half-reactions and involves the formation of a CoA thioester intermediate with a glutamate residue.
- Unlike EC 2.8.3.9, this enzyme exhibits maximal activity using acetate as the CoA acceptor.
- Substrate range depends on the specific enzyme.
- Typical substrates include butanoyl-CoA and pentanoyl-CoA.
